Regulated entity: SEC31B
Type: protein
Organism: Homo sapiens
Identifier: Q9NQW1
Protein name: Protein transport protein Sec31B

Curated causal relations that act on it:
- KLHL12 (Kelch-like protein 12) up-regulates the activity of SEC31B by binding.
  Evidence (PMID 22358839; Homo sapiens, HeLa cell): By analyzing mouse embryonic stem cell (mESC) division, we have identified Cul3Klhl12 as a regulator of COPII coat formation. Cul3Klhl12 monoubiquitinates Sec31 and drives assembly of large COPII-coats. As a result, ubiquitination by Cul3Klhl12 is essential for collagen export, a step that is required for integrin-dependent mESC division.
- Cullin 3-RBX1-Skp1 (complex: RBX1, SKP1, CUL3) up-regulates the activity of SEC31B by monoubiquitination.
  Evidence (PMID 22358839; Homo sapiens, HeLa cell): By analyzing mouse embryonic stem cell (mESC) division, we have identified Cul3Klhl12 as a regulator of COPII coat formation. Cul3Klhl12 monoubiquitinates Sec31 and drives assembly of large COPII-coats. As a result, ubiquitination by Cul3Klhl12 is essential for collagen export, a step that is required for integrin-dependent mESC division.